Pyritinol
KEGG drug group DG00976

## Members
- D02160  Pyrithioxine (JAN); Pyritinol (INN)
- D02536  Pyrithioxine hydrochloride (JAN)

## Comment
- ATC code: N06BX02
